Possible Homo sapiens genes, matched automatically to the figure's text: SFRP4, DKK1, RSPO1, LRP6, LRP5, APC, CTNNB1

Caption: Schematic illustration of potential canonical WNT signaling pathway- Resting state (a): SFRP4 binds free WNT molecules in the extracellular space and DKK binds the LRP co-receptor. GSK3b phosphorylates CTNNB1 and causes ubiquitination and proteosomal degradation. In the nucleus transcription repressor Groucho protein family (TLE) supresses members of the TCF/LEF transcription factor family and inhibits Wnt target gene transcription. Activated state (b): A WNT ligand binds a FZD receptor/LRP co-receptor complex. As a result CTNNB1 breaks from the APC/AXIN/GSK3b destruction complex in an unphosphorylated state. RSPO1 binds DKK to repress inhibition. CTNNB1 translocates to the nucleus in an unphosphorylated form. It binds LEF/TCF transcription factor to regulate target gene expression. Abbreviations: APC adenomatous polyposis coli, CTNNB1 b-catenin, DKK dickkopf, Dsh Disheveled, FZD frizzled, GSK3b glycogen synthase kinase 3b, LRP low density lipoprotein receptor-related protein, RSPO1 r-spondin 1, SFRP4 secreted frizzled-related protein 4
Paper: The role of Wnt signaling members in the uterus and embryo during pre-implantation and implantation. Filiz Tepekoy, et al. J Assist Reprod Genet. 2015 Mar;32(3):337-346. PMC4363231, F1
Pathway figure: Potential canonical WNT signaling pathway- Resting state (a): SFRP4 binds free WNT molecules in the extracellular space and DKK binds the LRP co-receptor
